Isonocardicin A (cpd00687) in ModelSEED biochemistry

formula C23H23N4O9, charge -1, mass 499.0; SMILES [NH3+][C@@H](CCOc1ccc(/C(=N/O)C(=O)N[C@H]2CN([C@@H](C(=O)[O-])c3ccc(O)cc3)C2=O)cc1)C(=O)[O-]; InChIKey CTNZOGJNVIFEBA-MOKAZRKYSA-M

Synonyms: (2R)-2-azaniumyl-4-{4-[(1Z)-2-({(3S)-1-[carboxylato(4-hydroxyphenyl)methyl]-2-oxoazetidin-3-yl}amino)-N-hydroxy-2-oxoethanimidoyl]phenoxy}butanoate; (2S)-2-amino-4-{4-[(1E)-{[(3S)-1-[(R)-carboxy(4-hydroxyphenyl)methyl]-2-oxoazetidin-3-yl]carbamoyl}(hydroxyimino)methyl]phenoxy}butanoate; (2S)-2-ammonio-4-{4-[(1Z)-2-({(3S)-1-[(R)-carboxylato(4-hydroxyphenyl)methyl]-2-oxoazetidin-3-yl}amino)-N-oxido-2-oxoethanimidoyl]phenoxy}butanoate; 1-Azetidineacetic acid; 1-azetidineacetic acid; isonocardicin B

KEGG C00927; MetaCyc CPD-19209, ISONOCARDICIN-A; ChEBI 77633

Formed in:
- S-Adenosyl-L-methionine + Nocardicin E <=> H+ + 5-Methylthioadenosine + Isonocardicin A (rxn06304, EC 2.5.1.38)
- S-Adenosyl-L-methionine + Nocardicin F <=> H+ + 5-Methylthioadenosine + Isonocardicin A (rxn44217, EC 2.5.1.38)
Consumed in:
- Isonocardicin A <=> Nocardicin A (rxn02206, EC 5.1.1.14)